Reactions of EC class 1.16.9 outside named pathways (BKMS-react)

- iron:rusticyanin reductase (EC 1.16.9.1): Fe(II) + rusticyanin = Fe(III) + reduced rusticyanin
   note: natural substrates
   ids: BRENDA BR49611